IBTK (Homo sapiens): relations recorded in Comparative Toxicogenomics Database
Pathway Commons computed the links between genes from records about chemicals. Many just mean that two genes share a chemical or a treatment in the cited papers.

IBTK has its expression controlled by PPARA [PMID 19710929].
IBTK has its state changed by AQP7 [PMID 11972053, 32406909]; AQP9 [PMID 11972053, 19341753, 32406909]; AS3MT [PMID 28537708, 32406909]; CTSL [PMID 23968587, 32406909]; GSTO1 [PMID 16930657, 32406909]; PNP [PMID 12928150, 19248796, 32406909]; SLCO1B1 [PMID 16479312, 32406909].
IBTK is affected by (-)-epigallocatechin 3-gallate [PMID 22079256]; 2,3,7,8-tetrachlorodibenzodioxine [PMID 21632981, 33387578]; 2-methylcholine [PMID 21179406]; 4,4'-sulfonyldiphenol [PMID 31601247]; CGP 52608 [PMID 28238834]; FR900359 [PMID 37730182]; Resveratrol [PMID 23557933]; acrolein [PMID 32845096]; aristolochic acid A [PMID 33212167]; arsenite(3-) [PMID 32406909]; benzo[a]pyrene [PMID 27901495]; benzo[a]pyrene diol epoxide I [PMID 26238291]; bisphenol A [PMID 25181051, 30903817]; bortezomib [PMID 20977926]; caffeine [PMID 35688186]; clorgyline [PMID 19691856]; cobalt dichloride [PMID 19376846]; coumarin [PMID 35688186]; cyclosporin A [PMID 20106945, 21632981, 25562108]; fulvestrant [PMID 31601247]; gallic acid [PMID 34408198]; irinotecan [PMID 20185912]; ozone [PMID 32845096]; paracetamol [PMID 21420995, 33387578]; perfluorooctane-1-sulfonic acid [PMID 27153767].
IBTK is affected by phenobarbital [PMID 19159669]; pirinixic acid [PMID 19710929]; potassium chromate [PMID 22079256]; quercetin [PMID 35688186]; ribonucleotide; sodium arsenite [PMID 28595984, 30528433]; sodium dodecyl sulfate [PMID 31734321]; titanium dioxide [PMID 24023007]; tunicamycin [PMID 24648495, 29453283].
IBTK is in a complex with G3BP1; RORA.